iCHOv1: Biomass and maintenance functions
Organism: Cricetulus griseus
3 reactions.

1. ATP maintenance requirement, EC 3.6.1.5, 3.6.3.34, 3.6.3.20, 3.6.3.53, 3.6.3.8, 3.6.3.32, 3.6.4.12, 3.6.3.48, 3.6.3.40, 3.6.3.9, 3.6.3.23, 3.6.3.22, 3.6.3.54, 3.6.3.1, 3.6.1.8, 3.6.3.29, 3.6.3.17, 3.6.3.50, 3.6.3.39, 3.6.3.19, 3.6.3.4, 3.6.3.35, 3.6.3.16, 3.6.4.4, 3.6.3.37, 3.6.4.8, 3.6.3.31, 3.6.3.6, 3.6.4.5, 3.6.3.52, 3.6.3.2, 3.6.3.14, 3.6.3.51, 3.6.3.25, 3.6.3.38, 3.6.3.33, 3.6.3.43, 3.6.4.10, 3.6.4.13, 3.6.3.3, 3.6.3.10, 3.6.3.24, 3.6.3.44, 3.6.3.15, 3.6.3.5, 3.6.1.3, 3.6.1.15, 3.6.4.2, 3.6.4.3, 3.6.3.42, 3.6.3.11, 3.6.3.28, 3.6.3.30, 3.6.4.1, 3.6.4.11, 3.6.3.47, 3.6.4.6, 3.6.3.36, 3.6.3.21, 3.6.3.12, 3.6.3.18, 3.6.3.26, 3.6.3.27, 3.6.3.7, 3.6.4.9, 3.6.4.7, 3.6.3.46, 3.6.3.41, 3.6.3.49
   ATP + H2O -> ADP + H+ + Phosphate  (cytosol)
   Rhea 13066, 13065; KEGG R00086; MetaNetX MNXR96131

2. Biomass function
   0.449091 L-Alanine + 0.246927 L-Arginine + 0.208892 L-Asparagine + 0.257573 L-Aspartate + 29.9348 ATP + 0.0869709 Chsterol c + 0.00663211 Cardiolipin + 0.0973551 CTP + 0.0830836 L-Cysteine + 0.0357782 DATP + 0.0251727 DCTP + 0.0251727 DGTP + 0.0357782 DTTP + 0.353207 L-Glutamine + 0.303246 L-Glutamate + 0.47669 Glycine + 0.0256859 Glycogen, structure 2 (glycogenin-1,6-{7[1,4-Glc], 4[1,4-Glc]}) + 0.102935 GTP + 24.7485 H2O + 0.0962165 L-Histidine + 0.220172 L-Isoleucine + 0.427292 L-Leucine + 0.387642 L-Lysine + 0.105583 L-Methionine + 0.00171944 Phosphatidate(2-) + 0.0181769 1-phosphatidyl-1D-myo-inositol(1-) + 0.130186 Phosphatidylcholine + 0.0498637 Phosphatidylethanolamine + 0.0014738 Phosphatidylglycerol(1-) + 0.186721 L-Phenylalanine + 0.22206 L-Proline + 0.0164575 Phosphatidylserine + 0.323 L-Serine + 0.0213701 Sphingomyelin betaine + 0.0108368 Triglyceride + 0.255371 L-Threonine + 0.025173 L-Tryptophan + 0.131253 L-Tyrosine + 0.085376 UTP + 0.322626 L-Valine + 0.0559823 Cholesterol ester -> 29.8303 ADP + 29.8303 H+ + 29.8303 Phosphate + 0.512103 Diphosphate  (cytosol)
   MetaNetX MNXR142699

3. Biomass for a producing cell line
   0.567734 L-Alanine + 0.312162 L-Arginine + 0.264078 L-Asparagine + 0.32562 L-Aspartate + 29.872 ATP + 0.0347696 Chsterol c + 0.00265142 Cardiolipin + 0.0388163 CTP + 0.105033 L-Cysteine + 0.0133634 DATP + 0.00940217 DCTP + 0.00940217 DGTP + 0.0133634 DTTP + 0.446519 L-Glutamine + 0.383359 L-Glutamate + 0.602624 Glycine + 0.0256859 Glycogen, structure 2 (glycogenin-1,6-{7[1,4-Glc], 4[1,4-Glc]}) + 0.0410411 GTP + 23.406 H2O + 0.121635 L-Histidine + 0.278338 L-Isoleucine + 0.540177 L-Leucine + 0.490052 L-Lysine + 0.133476 L-Methionine + 0.000687405 Phosphatidate(2-) + 0.00726685 1-phosphatidyl-1D-myo-inositol(1-) + 0.0520464 Phosphatidylcholine + 0.0199347 Phosphatidylethanolamine + 0.000589204 Phosphatidylglycerol(1-) + 0.236049 L-Phenylalanine + 0.280725 L-Proline + 0.00657945 Phosphatidylserine + 0.408331 L-Serine + 0.00854346 Sphingomyelin betaine + 0.00433238 Triglyceride + 0.322836 L-Threonine + 0.0318233 L-Tryptophan + 0.165929 L-Tyrosine + 0.0340401 UTP + 0.407859 L-Valine + 0.0223809 Cholesterol ester -> 29.8303 ADP + 29.8303 H+ + 29.8303 Phosphate + 0.201108 Diphosphate  (cytosol)
   MetaNetX MNXR142700